Pathway: sphingolipid metabolism
Organism: Heterocephalus glaber (Naked mole rat)

Class: Lipid metabolism

Member: Acid ceramidase, gene ASAH1, UniProt A0A0P6JG37, EC 3.5.1.23
  an N-acylsphing-4-enine + H2O = sphing-4-enine + a fatty acid [RHEA:20856]
  N-dodecanoylsphing-4-enine + H2O = dodecanoate + sphing-4-enine [RHEA:41291]
  N-tetradecanoylsphing-4-enine + H2O = sphing-4-enine + tetradecanoate [RHEA:41287]
  N-hexadecanoylsphing-4-enine + H2O = sphing-4-enine + hexadecanoate [RHEA:38891]
  N-octadecanoylsphing-4-enine + H2O = sphing-4-enine + octadecanoate [RHEA:41279]
  N-dodecanoyl-(4R)-hydroxysphinganine + H2O = (4R)-hydroxysphinganine + dodecanoate [RHEA:41303]
  N-(dodecanoyl)-sphinganine + H2O = dodecanoate + sphinganine [RHEA:45448]
  N-(acetyl)-sphing-4-enine + H2O = sphing-4-enine + acetate [RHEA:58484]
  N-(hexanoyl)sphing-4-enine + H2O = hexanoate + sphing-4-enine [RHEA:41295]
  N-octanoylsphing-4-enine + H2O = octanoate + sphing-4-enine [RHEA:45092]
  N-(9Z-octadecenoyl)-sphing-4-enine + H2O = sphing-4-enine + (9Z)-octadecenoate [RHEA:41299]
  N-dodecanoylethanolamine + H2O = dodecanoate + ethanolamine [RHEA:45456]
  Location: Lysosome. Secreted
  Evidence for the pathway: by similarity
